Mustard Gas
Cricetulus griseus, Comparative Toxicogenomics Database, MeSH D009151

Mustard Gas affects the localization of protein:
- RAD51 (PMID 20435105)

Interactions in context:
- BRCA2 protein inhibits the reaction [Mustard Gas affects the localization of RAD51 protein] (PMID 20435105)
- BRCA2 protein results in decreased susceptibility to Mustard Gas (PMID 20435105)
- BRCA2 results in decreased susceptibility to Mustard Gas (PMID 22119920)
